Inhibition, Mitochondrial fatty acid beta-oxidation leads to Increase, Liver steatosis
Key event relationship 538, AOP-Wiki
Upstream event: Inhibition, Mitochondrial fatty acid beta-oxidation
Downstream event: Increase, Liver steatosis

Part of:
- NFE2L2/FXR activation leading to hepatic steatosis (AOP 61)